Organism: Homo sapiens
Source: CellChatDB v2

Ligand -> receptor pairs (+ joins subunits):
TRH -> TRHR (secreted signaling; KEGG: hsa04080)

Ligand-side genes: TRH (Pro-thyrotropin-releasing hormone)
Receptor genes: TRHR (Thyrotropin-releasing hormone receptor)

Signalling family: TRH signalling